Pathway figure: Molecular mechanisms determining lifespan in short- and long-lived species
Paper: Molecular mechanisms determining lifespan in short- and long-lived species. Xiao Tian, et al. Trends Endocrinol Metab. ;28(10):722-734. PMC5679293, F1

Caption: In mammals, IGF-1 is produced primarily in the liver in response to growth hormone secreted by the pituitary gland. IGF-1 mainly functions as an endocrine hormone by activating the IGF-1 receptor (IGF1R) in distant tissues. Insulin secreted by pancreas activates the insulin receptor (INSR). IGF1R and INSR activate similar downstream signaling pathways via insulin receptor substrate (IRS) proteins, which eventually inactivate FOXO transcription factors. Multiple mechanisms that perturb the insulin/IGF-1 signaling pathway have been identified in long-lived strains or species. For example, unique mutations in the growth hormone (GH) receptor and IGF1R are identified in Brandt’s bats, which downregulate insulin/IGF-1 signaling. Long-lived mouse strains and small dogs have reduced plasma IGF-1 levels compared to their counterparts. In addition, IGF1R expression levels in the brain negatively correlate with species maximum lifespan.
